Organism: Homo sapiens

Regulation collected from pathway and interaction resources:
1. AR (Androgen receptor) regulates transcription of [this gene product] [HTRIdb; PMID 20610535]
2. FOXP3 (Forkhead box protein P3) regulates transcription of [this gene product] [HTRIdb; PMID 20554955]

Intercellular roles and location: intracellular, transmembrane

Target: TTC39C
Identifier: Q8N584
Protein name: Tetratricopeptide repeat protein 39C